Fatty acid biosynthesis in an organism that the file does not name
Subsystem of Published model mus_musculus, a genome-scale metabolic model of an organism that the file does not name. It holds 53 reactions.
The model file names no subsystems; reactions are grouped by the subsystem or pathway that their identifiers have in BiGG, VMH, KEGG or MetaCyc, so a group may be only a fragment of its pathway.

reaction | equation | compartment | EC | gene rule | PMID
Acetyl-CoA:carbon-dioxide ligase (ADP-forming) | ATP + Acetyl-CoA + HCO3- => ADP + Malonyl-CoA | cytosol | - | - | -
Malonyl-CoA:[acyl-carrier-protein] S-malonyltransferase | Malonyl-CoA + Acyl-carrier protein <=> Malonyl-[acyl-carrier protein] | cytosol | - | - | -
Acyl-[acyl-carrier-protein]:malonyl-[acyl-carrier-protein] | Malonyl-[acyl-carrier protein] + Acetyl-[acyl-carrier protein] => CO2 + Acyl-carrier protein + Acetoacetyl-[acp] | cytosol | - | - | -
acetyl-CoA:[acyl-carrier-protein] S-acetyltransferase | Acetyl-CoA + Acyl-carrier protein => Acetyl-[acyl-carrier protein] | cytosol | - | - | -
Dodecanoyl-[acyl-carrier-protein] hydrolase | H2O + Dodecanoyl-[acyl-carrier protein] <=> Acyl-carrier protein + Dodecanoic acid | cytosol | - | - | -
(3R)-3-Hydroxybutanoyl-[acyl-carrier protein]:NADP+ oxidoreductase | NADPH + H+ + Acetoacetyl-[acp] => (3R)-3-Hydroxybutanoyl-[acyl-carrier protein] | cytosol | - | - | -
(3R)-3-Hydroxybutanoyl-[acyl-carrier-protein] hydro-lyase | (3R)-3-Hydroxybutanoyl-[acyl-carrier protein] <=> H2O + But-2-enoyl-[acyl-carrier protein] | cytosol | - | - | -
Butyryl-[acyl-carrier protein]:malonyl-CoA | NADPH + H+ + But-2-enoyl-[acyl-carrier protein] => Butyryl-[acp] | cytosol | - | - | -
butyryl-[acyl-carrier protein]:malonyl-[acyl-carrier-protein] | Malonyl-[acyl-carrier protein] + Butyryl-[acp] => CO2 + Acyl-carrier protein + 3-Oxohexanoyl-[acp] | cytosol | - | - | -
(3R)-3-Hydroxyhexanoyl-[acyl-carrier-protein]:NADP+ oxidoreductase | NADPH + 3-Oxohexanoyl-[acp] => (R)-3-Hydroxyhexanoyl-[acp] | cytosol | - | - | -
(3R)-3-Hydroxybutanoyl-[acyl-carrier-protein] hydro-lyase | (R)-3-Hydroxyhexanoyl-[acp] <=> H2O + trans-Hex-2-enoyl-[acp] | cytosol | - | - | -
Hexanoyl-[acyl-carrier protein]:oxoacyl- and enoyl-reducing and | NADPH + trans-Hex-2-enoyl-[acp] => Hexanoyl-[acp] | cytosol | - | - | -
hexanoyl-[acyl-carrier protein]:malonyl-[acyl-carrier-protein] | Malonyl-[acyl-carrier protein] + Hexanoyl-[acp] => CO2 + Acyl-carrier protein + 3-Oxooctanoyl-[acp] | cytosol | - | - | -
(3R)-3-Hydroxyoctanoyl-[acyl-carrier-protein]:NADP+ oxidoreductase | NADPH + H+ + 3-Oxooctanoyl-[acp] => (3R)-3-Hydroxyoctanoyl-[acyl-carrier protein] | cytosol | - | - | -
(3R)-3-Hydroxybutanoyl-[acyl-carrier-protein] hydro-lyase; | (3R)-3-Hydroxyoctanoyl-[acyl-carrier protein] <=> H2O + trans-Oct-2-enoyl-[acp] | cytosol | - | - | -
Octanoyl-[acyl-carrier protein]:malonyl-CoA | NADPH + trans-Oct-2-enoyl-[acp] => Octanoyl-[acp] | cytosol | - | - | -
Octanoyl-[acyl-carrier protein]:malonyl-[acyl-carrier-protein] | Malonyl-[acyl-carrier protein] + Octanoyl-[acp] => CO2 + Acyl-carrier protein + 3-Oxodecanoyl-[acp] | cytosol | - | - | -
(3R)-3-Hydroxydecanoyl-[acyl-carrier-protein]:NADP+ oxidoreductase | NADPH + 3-Oxodecanoyl-[acp] => (3R)-3-Hydroxydecanoyl-[acyl-carrier protein] | cytosol | - | - | -
(3R)-3-Hydroxybutanoyl-[acyl-carrier-protein] hydro-lyase | (3R)-3-Hydroxydecanoyl-[acyl-carrier protein] <=> H2O + trans-Dec-2-enoyl-[acp] | cytosol | - | - | -
Decanoyl-[acyl-carrier protein]:malonyl-CoA | NADPH + trans-Dec-2-enoyl-[acp] => Decanoyl-[acp] | cytosol | - | - | -
Decanoyl-[acyl-carrier protein]:malonyl-[acyl-carrier-protein] | Malonyl-[acyl-carrier protein] + Decanoyl-[acp] => CO2 + Acyl-carrier protein + 3-Oxododecanoyl-[acp] | cytosol | - | - | -
(3R)-3-Hydroxydodecanoyl-[acyl-carrier-protein]:NADP+ oxidoreductase | NADPH + 3-Oxododecanoyl-[acp] => (R)-3-Hydroxydodecanoyl-[acp] | cytosol | - | - | -
(3R)-3-Hydroxybutanoyl-[acyl-carrier-protein] hydro-lyase | (R)-3-Hydroxydodecanoyl-[acp] <=> H2O + trans-Dodec-2-enoyl-[acp] | cytosol | - | - | -
Dodecanoyl-[acyl-carrier protein]: malonyl-CoA | NADPH + H+ + trans-Dodec-2-enoyl-[acp] => Dodecanoyl-[acyl-carrier protein] | cytosol | - | - | -
dodecanoyl-[acyl-carrier-protein]:malonyl-[acyl-carrier-protein] | Malonyl-[acyl-carrier protein] + Dodecanoyl-[acyl-carrier protein] => CO2 + Acyl-carrier protein + 3-Oxotetradecanoyl-[acp] | cytosol | - | - | -
(3R)-3-Hydroxytetradecanoyl-[acyl-carrier-protein]:NADP+ | NADPH + 3-Oxotetradecanoyl-[acp] => (3R)-3-Hydroxytetradecanoyl-[acyl-carrier protein] | cytosol | - | - | -
(3R)-3-Hydroxypalmitoyl-[acyl-carrier-protein] hydro-lyase | (3R)-3-Hydroxytetradecanoyl-[acyl-carrier protein] <=> H2O + trans-Tetradec-2-enoyl-[acp] | cytosol | - | - | -
Tetradecanoyl-[acyl-carrier protein]:malonyl-CoA | NADPH + trans-Tetradec-2-enoyl-[acp] => Tetradecanoyl-[acp] | cytosol | - | - | -
Tetradecanoyl-[acyl-carrier protein]:malonyl-[acyl-carrier-protein] | Malonyl-[acyl-carrier protein] + Tetradecanoyl-[acp] => CO2 + Acyl-carrier protein + 3-Oxohexadecanoyl-[acp] | cytosol | - | - | -
(3R)-3-Hydroxypalmitoyl-[acyl-carrier-protein]:NADP+ oxidoreductase | NADPH + H+ + 3-Oxohexadecanoyl-[acp] => (3R)-3-Hydroxypalmitoyl-[acyl-carrier protein] | cytosol | - | - | -
(3R)-3-Hydroxypalmitoyl-[acyl-carrier-protein] hydro-lyase | (3R)-3-Hydroxypalmitoyl-[acyl-carrier protein] <=> H2O + trans-Hexadec-2-enoyl-[acp] | cytosol | - | - | -
Hexadecanoyl-[acyl-carrier protein:malonyl-CoA | NADPH + trans-Hexadec-2-enoyl-[acp] => Hexadecanoyl-[acp] | cytosol | - | - | -
Oleoyl-[acyl-carrier-protein] hydrolase | H2O + Hexadecanoyl-[acp] => Acyl-carrier protein + Hexadecanoic acid | cytosol | - | - | -
Palmitate:CoA ligase (AMP-forming) | ATP + Hexadecanoic acid => Pyrophosphate + AMP + Palmitoyl-CoA | cytosol | - | - | -
3oxoacyl-acp synthase (c18:0) | Malonyl-[acyl-carrier protein] + Hexadecanoyl-[acp] => CO2 + Acyl-carrier protein + 3-Oxostearoyl-[acp] | cytosol | - | - | -
3oxoacyl-acp reductase (c18:0) | NADPH + H+ + 3-Oxostearoyl-[acp] => 3-Hydroxyoctadecanoyl-[acp] | cytosol | - | - | -
3hydroxyacyl-acp dehydratase (c18:0) | 3-Hydroxyoctadecanoyl-[acp] => H2O + (2E)-Octadecenoyl-[acp] | cytosol | - | - | -
rxn07579 | NADH + H+ + (2E)-Octadecenoyl-[acp] => Octadecanoyl-[acyl-carrier protein] | cytosol | - | - | -
Acyl-[acyl-carrier-protein],hydrogen-donor:oxygen oxidoreductase | Oxygen + Reduced acceptor + Octadecanoyl-[acyl-carrier protein] => 2 H2O + Acceptor + Oleoyl-[acyl-carrier protein] | cytosol | - | - | -
Oleoyl-[acyl-carrier-protein] hydrolase | H2O + Oleoyl-[acyl-carrier protein] => Acyl-carrier protein + (9Z)-Octadecenoic acid | cytosol | - | - | -
fatty-acyl-ACP hydrolase | H2O + Octadecanoyl-[acyl-carrier protein] => Acyl-carrier protein + Octadecanoic acid | cytosol | - | - | -
fatty-acyl-ACP hydrolase | H2O + Tetradecanoyl-[acp] => Acyl-carrier protein + Tetradecanoic acid | cytosol | - | - | -
Palmitate:CoA ligase (AMP-forming) | ATP_mt + CoA_mt + Hexadecanoic acid_mt => Pyrophosphate_mt + AMP_mt + Palmitoyl-CoA_mt | mitochondria | - | - | -
acetyl-CoA:[acyl-carrier-protein] S-acetyltransferase | Acetyl-CoA_mt + Acyl-carrier protein_mt => CoA_mt + Acetyl-[acyl-carrier protein]_mt | mitochondria | - | - | -
Malonyl-CoA:[acyl-carrier-protein] S-malonyltransferase | Malonyl-CoA_mt + Acyl-carrier protein_mt <=> CoA_mt + Malonyl-[acyl-carrier protein]_mt | mitochondria | - | - | -
Acyl-[acyl-carrier-protein]:malonyl-[acyl-carrier-protein] | Malonyl-[acyl-carrier protein]_mt [mitochondria] + Acetyl-[acyl-carrier protein]_mt [mitochondria] => CO2_mt [cytosol] + Acyl-carrier protein_mt [mitochondria] + Acetoacetyl-[acp]_mt [mitochondria] | several | - | - | -
dodecanoyl-[acyl-carrier-protein]:malonyl-[acyl-carrier-protein] | Malonyl-[acyl-carrier protein]_mt [mitochondria] + Dodecanoyl-[acyl-carrier protein]_mt [mitochondria] => CO2_mt [cytosol] + Acyl-carrier protein_mt [mitochondria] + 3-Oxotetradecanoyl-[acp]_mt [mitochondria] | several | - | - | -
butyryl-[acyl-carrier protein]:malonyl-[acyl-carrier-protein] | Malonyl-[acyl-carrier protein]_mt [mitochondria] + Butyryl-[acp]_mt [mitochondria] => CO2_mt [cytosol] + Acyl-carrier protein_mt [mitochondria] + 3-Oxohexanoyl-[acp]_mt [mitochondria] | several | - | - | -
hexanoyl-[acyl-carrier protein]:malonyl-[acyl-carrier-protein] | Malonyl-[acyl-carrier protein]_mt [mitochondria] + Hexanoyl-[acp]_mt [mitochondria] => CO2_mt [cytosol] + Acyl-carrier protein_mt [mitochondria] + 3-Oxooctanoyl-[acp]_mt [mitochondria] | several | - | - | -
Octanoyl-[acyl-carrier protein]:malonyl-[acyl-carrier-protein] | Malonyl-[acyl-carrier protein]_mt [mitochondria] + Octanoyl-[acp]_mt [mitochondria] => CO2_mt [cytosol] + Acyl-carrier protein_mt [mitochondria] + 3-Oxodecanoyl-[acp]_mt [mitochondria] | several | - | - | -
Decanoyl-[acyl-carrier protein]:malonyl-[acyl-carrier-protein] | Malonyl-[acyl-carrier protein]_mt [mitochondria] + Decanoyl-[acp]_mt [mitochondria] => CO2_mt [cytosol] + Acyl-carrier protein_mt [mitochondria] + 3-Oxododecanoyl-[acp]_mt [mitochondria] | several | - | - | -
Tetradecanoyl-[acyl-carrier protein]:malonyl-[acyl-carrier-protein] | Malonyl-[acyl-carrier protein]_mt [mitochondria] + Tetradecanoyl-[acp]_mt [mitochondria] => CO2_mt [cytosol] + Acyl-carrier protein_mt [mitochondria] + 3-Oxohexadecanoyl-[acp]_mt [mitochondria] | several | - | - | -
3oxoacyl-acp synthase (c18:0) | Malonyl-[acyl-carrier protein]_mt [mitochondria] + Hexadecanoyl-[acp]_mt [mitochondria] => CO2_mt [cytosol] + Acyl-carrier protein_mt [mitochondria] + 3-Oxostearoyl-[acp]_mt [mitochondria] | several | - | - | -